A KEGG ortholog group

## Pathways
- Type I polyketide structures (map01052)

This ortholog is cytochrome P450 enzyme.
KEGG ortholog K16400
Symbol: epoK
